nicotinic acetylcholine receptor epsilon
KEGG ortholog K04817
Symbol: CHRNE

[Pathways]
* Neuroactive ligand-receptor interaction (map04080)

[Diseases]
* Congenital myasthenic syndrome (H00770)

[Functional classification]
* KEGG Orthology (KO) > Brite Hierarchies > Protein families: signaling and cellular processes > Ion channels
* Ion channels > Ligand-gated channels > Acetylcholine (nicotinic)

[Genes in model organisms]
* Homo sapiens (human): CHRNE
* Mus musculus (house mouse): Chrne
* Rattus norvegicus (rat): Chrne
* Danio rerio (zebrafish): chrne

[Cross-references]
* GO: 0004889 0015464
* TC: 1.A.9.1

[References]
* Beeson D et al. Primary structure of the human muscle acetylcholine receptor. cDNA cloning of the gamma and epsilon subunits. Eur J Biochem 215:229-38 (1993) PMID:7688301
* Bruhova I and Auerbach A. Subunit symmetry at the extracellular domain-transmembrane domain interface in acetylcholine receptor channel gating. J Biol Chem 285:38898-904 (2010) doi:10.1074/jbc.M110.169110
